EC 1.1.1.7: propanediol-phosphate dehydrogenase (BRENDA)
Synonyms: 1,2-propanediol-1-phosphate:NAD+ oxidoreductase, dehydrogenase, propanediol phosphate, PDP dehydrogenase, propanediol phosphate dehydrogenase

Protein in Oryctolagus cuniculus: rabbit [Sellinger 1959, Miller 1966]
Natural substrates and products in Oryctolagus cuniculus: propane-1,2-diol-1-phosphate + NAD+ <=> hydroxyacetone phosphate + NADH [Sellinger 1959]; propane-1,2-diol-1-phosphate + NAD+ -> hydroxyacetone phosphate + NADH [Miller 1966]
Substrates and products in Oryctolagus cuniculus: hydroxyacetone phosphate + NADH <=> propane-1,2-diol-1-phosphate + NAD+ [Sellinger 1959]
Inhibitors (-) in Oryctolagus cuniculus: Br- [Sellinger 1959, Miller 1966]; formate [Sellinger 1959, Miller 1966]; SO32- [Sellinger 1959, Miller 1966]; SO42- [Sellinger 1959, Miller 1966]; Hydroxyacetone phosphate (product inhibition, competitive) [Miller 1966]; PO43- [Miller 1966]
KM in Oryctolagus cuniculus: 5.5 mM for Hydroxyacetone phosphate [Sellinger 1959]; 0.05 mM for NADH [Miller 1966]; 0.1 mM for Hydroxyacetone phosphate [Miller 1966]; 4.4 mM for DL-propane-1,2-diol 1-phosphate [Miller 1966]
Specific activity in Oryctolagus cuniculus: 0.3 µmol/min/mg (0.1-0.43) [Sellinger 1959]
Source tissue in Oryctolagus cuniculus: muscle [Sellinger 1959]
pH optimum in Oryctolagus cuniculus: dehydrogenation of propane-1,2-diol 1-phosphate has alkaline pH-optimum [Sellinger 1959]; 7.7 (hydroxyacetone phosphate reduction) [Sellinger 1959]
pH range in Oryctolagus cuniculus: 5.4-9.6 (hydroxyacetone phosphate reduction, values strongly dependent on buffer system) [Sellinger 1959]
Storage in Oryctolagus cuniculus: 4°C, dialyzed against Tris-buffer, pH 7.7, 80% loss of activity in 1 month [Sellinger 1959]; 4°C, dialyzed against distilled water for 12-24 h [Miller 1966]
Purification in Oryctolagus cuniculus: partial [Sellinger 1959]

References:
[Sellinger 1959] Sellinger, O.Z.; Miller, O.N. The metabolism of acetol phosphate. II. 1,2-Propanediol-1-phosphate dehydrogenase (1959), J. Biol. Chem., 234, 1641-1646.
[Miller 1966] Miller, O.N. 1,2-Propanediol phosphate (PDP) dehydrogenase (1966), Methods Enzymol., 9, 336-338.